LPS lipid A biosynthesis in Prochlorococcus marinus (strain MIT 9303)

Class: Bacterial outer membrane biogenesis

Member: Lipid-A-disaccharide synthase, gene lpxB (P9303_05531), UniProt A2C745, EC 2.4.1.182
  a lipid X + a UDP-2-N,3-O-bis[(3R)-3-hydroxyacyl]-alpha-D-glucosamine = a lipid A disaccharide + UDP + H(+) [RHEA:67828]
  Evidence for the pathway: by sequence model
